Organism: Oncorhynchus mykiss (Rainbow trout) (Salmo gairdneri)

Member: Cholesterol side-chain cleavage enzyme, mitochondrial, gene cyp11a1, UniProt Q07217, EC 1.14.15.6
  6 reduced [adrenodoxin] + cholesterol + 3 O2 + 6 H(+) = 4-methylpentanal + pregnenolone + 6 oxidized [adrenodoxin] + 4 H2O [RHEA:35739]
  Cofactors: heme
  Location: Mitochondrion inner membrane; Peripheral membrane protein

Pathway: C21-steroid hormone metabolism (lipid metabolism) in Oncorhynchus mykiss (Rainbow trout) (Salmo gairdneri).
